rLj-112 was internalized with EGFR to suppress the downstream signaling pathways to initiate the anti-tumor steps in B16 cells
A Novel Mutant of rLj-RGD3 (rLj-112) Suppressed the Proliferation and Metastasis of B16 Cells through the EGFR Signaling Pathway. Yuan-Yuan Zheng, et al. Mar Drugs. 2019 Feb;17(2):75. PMC6409697, Figure 9

rLj-112 was internalized with EGFR to suppress the downstream signaling pathways to initiate the anti-tumor steps in B16 cells. Epidermal growth factor (EGF) or other ligands might target EGFR (labeled with orange) on the membrane of the B16 cells to activate the downstream signaling pathways including PI3K, Akt, and MAPK (increased phosphorylation levels) to promote cell proliferation, migration, invasion, and survival. After treatment with FITC-labeled rLj-112 (green), both rLj-112 and EGFR (orange) were internalized into the cytoplasm of the B16 cells and subsequently the downstream signaling pathways including PI3K, Akt, and MAPK were inhibited (decreased phosphorylation levels) which finally led to the suppression of cell proliferation, migration, invasion, and survival. Promotion is indicated with purple arrows; while suppression is indicated with red arrows.

Automatic matches of the figure's words to Homo sapiens gene names (unchecked): EGF, EGFR, MTOR
